Organism: Staphylococcus haemolyticus (strain JCSC1435)

Sub-pathway: D-tagatose 6-phosphate from D-galactose 6-phosphate
Step 1 of 1: Galactose-6-phosphate isomerase subunit LacA, gene lacA (SH0842), UniProt Q4L874, EC 5.3.1.26
  aldehydo-D-galactose 6-phosphate = keto-D-tagatose 6-phosphate [RHEA:13033]
  Evidence for the pathway: by sequence model
Step 1 of 1: Galactose-6-phosphate isomerase subunit LacB, gene lacB (SH0843), UniProt Q4L873, EC 5.3.1.26
  aldehydo-D-galactose 6-phosphate = keto-D-tagatose 6-phosphate [RHEA:13033]
  Evidence for the pathway: by sequence model

Pathway: D-galactose 6-phosphate degradation (carbohydrate metabolism) in Staphylococcus haemolyticus (strain JCSC1435).
